Organism: Homo sapiens

Ligands in cell-cell communication lists:
SLPI (Antileukoproteinase): listed by Baccin 2019 (via LIANA), ConnectomeDB2025, ICELLNET v2, LIANA consensus, connectomeDB2020; secreted ligand; PMID 19333378

Receptor: PLSCR1
Protein name: Phospholipid scramblase 1